MBD1 (methyl-CpG binding domain protein 1)
Homo sapiens, CollecTRI2

Regulator class: DNA-binding transcription factor
Content: signed links from curated resources and from text mining of abstracts (ExTRI2); counts in brackets are statements of an increase or a decrease

Activated targets (1):
- CDKN1A (cyclin dependent kinase inhibitor 1A): ExTRI2; PMID 15081425

Repressed targets (25):
- IRF8 (interferon regulatory factor 8): ExTRI2, TRRUST (0 up, 3 down); PMID 19074829
- FGF2 (fibroblast growth factor 2): ExTRI2 (1 up, 3 down); PMID 18689796, 10187827, 15081425
- HTR2C (5-hydroxytryptamine receptor 2C): ExTRI2; PMID 18385101
- OPRM1 (opioid receptor mu 1): ExTRI2 (0 up, 3 down); PMID 30266739, 28267064
- H19 (H19 imprinted maternally expressed transcript): ExTRI2; PMID 24297921
- KCNA2 (potassium voltage-gated channel subfamily A member 2): ExTRI2; PMID 30266739
- SNRPN (small nuclear ribonucleoprotein polypeptide N): ExTRI2, GEREDB (0 up, 2 down); PMID 10454587
- SIRT3 (sirtuin 3): ExTRI2 (0 up, 2 down); PMID 30487699
- MAGEA12 (MAGE family member A12): ExTRI2; PMID 17634428
- CDH1 (cadherin 1): ExTRI2; PMID 23331011, 10454587
- TIMP2 (TIMP metallopeptidase inhibitor 2): ExTRI2; PMID 31392726
- CDKN2A (cyclin dependent kinase inhibitor 2A): ExTRI2; PMID 10454587
- MIR184 (microRNA 184): ExTRI2; PMID 20452318
- ALOX5 (arachidonate 5-lipoxygenase): ExTRI2, TRRUST, SIGNOR (0 up, 5 down); PMID 19781662
- MAGEA1 (MAGE family member A1): ExTRI2; PMID 17634428
- KEAP1 (kelch like ECH associated protein 1): ExTRI2 (0 up, 2 down); PMID 26980696
- POMC (proopiomelanocortin): ExTRI2; PMID 27217481
- MAGEA3 (MAGE family member A3): ExTRI2; PMID 17634428
- SETDB1 (SET domain bifurcated histone lysine methyltransferase 1): TRRUST, DoRothEA_A (0 up, 2 down); PMID 17066076, 15327775
- TP53BP2 (tumor protein p53 binding protein 2): ExTRI2 (0 up, 2 down); PMID 17066076, 15327775
- MAGEA2 (MAGE family member A2): ExTRI2; PMID 17634428
- AURKB (aurora kinase B): ExTRI2; PMID 18708766
- MGMT (O-6-methylguanine-DNA methyltransferase): ExTRI2, TRRUST, SIGNOR (0 up, 4 down); PMID 15657354
- OPRK1 (opioid receptor kappa 1): ExTRI2; PMID 28267064
- SDHB (succinate dehydrogenase complex iron sulfur subunit B): ExTRI2; PMID 34103526

Targets with no sign in the literature, given a negative sign by the database's default rules (12):
- ABCB1 (ATP binding cassette subfamily B member 1): ExTRI2, TRRUST; PMID 17667922
- DCC (DCC netrin 1 receptor): ExTRI2; PMID 12776203
- EGR2 (early growth response 2): ExTRI2; PMID 19000991
- IGF2 (insulin like growth factor 2): ExTRI2, TRRUST; PMID 19666599, 24297921
- MEST (mesoderm specific transcript): ExTRI2; PMID 24297921
- MLH1 (mutL homolog 1): ExTRI2; PMID 16701802
- NBN (nibrin): ExTRI2; PMID 23588667
- SLC38A4 (solute carrier family 38 member 4): ExTRI2; PMID 24297921
- TESC (tescalcin): ExTRI2; PMID 31002343
- TET1 (tet methylcytosine dioxygenase 1): ExTRI2; PMID 35709470
- U2AF1 (U2 small nuclear RNA auxiliary factor 1): ExTRI2; PMID 12456662
- VHL (von Hippel-Lindau tumor suppressor): ExTRI2; PMID 10454587
